Operon: ymgGD
Species: Escherichia coli K-12 MG1655
Database: RegulonDB 14.5
Location: 1222305-1222988, reverse strand
Promoter sequences: the transcription start is the capital letter

Genes in order:
1. ymgG (b1172): PF13436 family protein YmgG
2. ymgD (b1171): PF16456 family protein YmgD

Transcription units:
- ymgG, ymgD. Weak evidence, PMID 23421615.
